Protein: DDX1 (DEAD-box helicase 1)
Species: Homo sapiens
Database: PhosphoSitePlus regulatory sites
Protein type: EC 3.6.4.13; Helicase; RNA-binding
UniProt: Q92499

Modified sites with a known effect (3):
- K234 monomethylation: LFPACVLkNAELKFN | domain DEAD; SPRY | function: molecular association, regulation | protein binding: L3MBTL iso4 (induced) | PMID 23583077
- S377 phosphorylation: DEADGLLsQGYSDFI | domain DEAD | function: molecular association, regulation | other binding: RNA (induced) | note: induces binding and maturatiuon of pri-miRNAs | PMID 25176654
- S671 phosphorylation: EHLNCTIsQVEPDIK | function: molecular association, regulation | other binding: RNA (induced) | note: induces binding and maturatiuon of pri-miRNAs | PMID 25176654
